ion channels and their functional role in vascular endothelium
Signed pathway graph from BioCarta. Organism: Homo sapiens.
Genes (6): ADCY1, AKT1, CALM3, NOS3, PRKG1, SGCB

- Ligand/GPCR/g-beta/g-gamma is a complex of Ligand, G-protein receptor/G-gamma/G-beta/G-alpha-S/GDP
- G-alpha-s/GTP is a complex of Ligand, G-protein receptor/G-gamma/G-beta/G-alpha-S/GDP
- G-alpha-s/GTP activates or gives rise to (+) ADCY1
- ADCY1 activates or gives rise to (+) cAMP
- ATP activates or gives rise to (+) cAMP
- cAMP activates or gives rise to (+) CNG/HCN channel
- GTP activates or gives rise to (+) cGMP
- HSPCA activates or gives rise to (+) NOS3
- L-arginine activates or gives rise to (+) L-citrulline
- SOC/RACC channel activates or gives rise to (+) Ca2+
- bradykinin/Bradykinin receptor B2 inhibits (-) NOS3
- NOS3 is released or formed from AKT1, CaM/Ca ++, NOS III/Caveolin-1
- NOS3 activates or gives rise to (+) L-citrulline
- NOS3 activates transcription of (+) NO
- NO activates or gives rise to (+) SGC
- SGC activates or gives rise to (+) cGMP
- cGMP activates or gives rise to (+) CNG/HCN channel; PKG
- PKG inhibits (-) Ca2+
- CNG/HCN channel inhibits (-) Ca2+
- CaM/Ca ++ is a complex of CaM, Ca2+
- CaM/Ca ++ activates or gives rise to (+) NOS3